Glycolysis in Salinispora tropica (strain ATCC BAA-916 / DSM 44818 / JCM 13857 / NBRC 105044 / CNB-440)

Class: Carbohydrate degradation

Sub-pathway: pyruvate from D-glyceraldehyde 3-phosphate
Step 2 of 5: Phosphoglycerate kinase, gene pgk (Strop_3097), UniProt A4XDR3, EC 2.7.2.3
  (2R)-3-phosphoglycerate + ATP = (2R)-3-phospho-glyceroyl phosphate + ADP [RHEA:14801]
  Location: Cytoplasm
  Evidence for the pathway: by sequence model
Step 4 of 5: Enolase, gene eno (Strop_0890), UniProt A4X3B7, EC 4.2.1.11
  (2R)-2-phosphoglycerate = phosphoenolpyruvate + H2O [RHEA:10164]
  Cofactors: Mg(2+)
  Location: Cytoplasm. Secreted. Cell surface
  Evidence for the pathway: by sequence model
